MNXR133156: aldehyde dehydrogenase (FAD-independent)

Reaction: octanal (MNXM2705) + 2 2,6-dichloroindophenol (MNXM4271) + H2O (WATER) = 2 Reduced 2,6-Dichlorophenolindophenol (MNXM3706) + octanoate (MNXM750)
Not balanced or not checked.
Compounds:
- octanal (MNXM2705; chebi:17935), C8H16O, charge 0, SMILES CCCCCCCC=O
- 2,6-dichloroindophenol (MNXM4271; chebi:945), C12H7Cl2NO2, charge 0, SMILES O=C1C(Cl)=CC(=NC2=CC=C(O)C=C2)C=C1Cl
- H2O (WATER; mnx:WATER), H2O, charge 0, SMILES [H]O[H]
- Reduced 2,6-Dichlorophenolindophenol (MNXM3706; chebi:179421), C12H9Cl2NO2, charge 0, SMILES OC1=CC=C(NC2=CC(Cl)=C(O)C(Cl)=C2)C=C1
- octanoate (MNXM750; chebi:25646), C8H15O2, charge -1, SMILES CCCCCCCC(=O)[O-]
EC numbers: 1.2.99.7 (aldehyde dehydrogenase (FAD-independent))

The same reaction in each source database:
- SABIO-RK 7058: H2O + 2 2,6-Dichloroindophenol + 1-Octanal = Octanoate + 2 Reduced 2,6-dichlorophenolindophenol
